SMAD2 (SMAD family member 2)
Homo sapiens, CollecTRI2

Regulator class: DNA-binding transcription factor
Content: signed links from curated resources and from text mining of abstracts (ExTRI2); counts in brackets are statements of an increase or a decrease

Activated targets (223):
- ABCA1: ExTRI2; PMID 34237315
- ABCG1: ExTRI2; PMID 34237315
- ACACA: ExTRI2 (2 up, 0 down); PMID 33499275
- ACAN: ExTRI2, NTNU Curated (3 up, 1 down); PMID 11278290, 29749497, 36680638, 25446723
- ACTA1: ExTRI2 (24 up, 4 down); PMID 17105765, 20628268, 16253118, 21054221, 24755068, 29116196, 26802603, 18655827 and 16 more
- ACTA2: ExTRI2, GEREDB, NTNU Curated (4 up, 0 down); PMID 15306544, 17303001, 21990365, 31408621, 29279415, 35605401
- ACVR2B: ExTRI2; PMID 33763412
- ADAM12: ExTRI2; PMID 20457602
- AHR: TRRUST, TFactS; PMID 11259615
- AKT1 (AKT serine/threonine kinase 1): ExTRI2; PMID 31234714
- ALDH3A2: ExTRI2 (2 up, 0 down); PMID 30282636
- ALG10: ExTRI2; PMID 35680565
- ALPI: TFactS; PMID 17290010
- ALPP: GEREDB; PMID 15707600
- ANKRD1: TFactS; PMID 11139470
- ANXA3: ExTRI2; PMID 37790613
- APP: NTNU Curated; PMID 15242331
- ARG1: ExTRI2; PMID 29199516
- ASAH1: ExTRI2; PMID 25942476
- BAX: ExTRI2, GEREDB (2 up, 1 down); PMID 16603637, 34632932
- BCL2L11 (BCL2 like 11): ExTRI2; PMID 31591376
- BCL6: ExTRI2; PMID 37862431
- BDKRB1 (bradykinin receptor B1): ExTRI2 (2 up, 0 down); PMID 31309451
- BECN1: ExTRI2 (2 up, 2 down); PMID 25931117, 37790613
- BGN: ExTRI2 (3 up, 0 down); PMID 29438988, 20213272, 12140283
- CARD10: ExTRI2; PMID 31148586
- CASP3 (caspase 3): ExTRI2; PMID 34568577
- CAV1: ExTRI2; PMID 37898439
- CCN1: TFactS; PMID 16616811
- CCN2: ExTRI2, NTNU Curated (42 up, 1 down); PMID 11991857, 15883213, 19309720, 19397700, 22576977, 23631855, 22099397, 25955392 and 27 more
- CCNA2 (cyclin A2): ExTRI2 (2 up, 0 down); PMID 29268772
- CCNB1: ExTRI2; PMID 30885713
- CCNE1: ExTRI2; PMID 26653761
- CCNG2: ExTRI2, NTNU Curated (3 up, 0 down); PMID 21532621, 30343527
- CD274: ExTRI2 (2 up, 0 down); PMID 29123964, 33963314
- CD59: ExTRI2; PMID 26148233
- CDC25A: ExTRI2; PMID 24269534
- CDH11: ExTRI2; PMID 29269046
- CDH2: ExTRI2 (11 up, 0 down); PMID 22498737, 31114250, 26071641, 31786538, 30914199, 30090492, 24338442, 30106153 and 1 more
- CDK1 (cyclin dependent kinase 1): ExTRI2; PMID 30885713
- CDK2: ExTRI2 (2 up, 0 down); PMID 23494890, 24269534
- CDK4: ExTRI2 (2 up, 0 down); PMID 26653761, 24269534
- CDKN1A: ExTRI2, TRRUST, GEREDB, NTNU Curated (15 up, 2 down); PMID 10506225, 14762439, 17516505, 12200968, 24052079, 9618481, 14583455, 35418692 and 12 more
- CDKN1B: ExTRI2 (3 up, 0 down); PMID 25023446, 36130489
- CDKN2B: ExTRI2 (10 up, 3 down); PMID 25023446, 11013220, 23738652, 25776923, 11804592, 27618489, 27058792, 18625718
- CHST11: ExTRI2; PMID 30417274, 35527471
- CHSY1: ExTRI2 (2 up, 0 down); PMID 30417274, 21895657, 35527471, 30423352
- COL11A1: ExTRI2; PMID 23934190
- COL1A1: ExTRI2; PMID 29568955, 35605401
- COL1A2: ExTRI2, GEREDB, NTNU Curated (6 up, 1 down); PMID 11478938, 9886263, 19397700, 16319104, 37416515, 18558083, 20429888, 20644552
- COL3A1: ExTRI2, GEREDB (2 up, 1 down); PMID 20595680, 29568955, 35605401, 19397700
- COL7A1: TFactS; PMID 9582342
- CSRP2: ExTRI2, GEREDB, NTNU Curated (3 up, 0 down); PMID 16735029
- CXCL1: CytReg; PMID 26252654
- CXCL10: ExTRI2; PMID 31148586
- CXCL16: ExTRI2; PMID 23891907
- CXCR4: ExTRI2; PMID 31900845
- CYP19A1: ExTRI2, NTNU Curated (4 up, 3 down); PMID 23747729, 33512728, 36857632, 20003198
- DLG1: ExTRI2; PMID 25451261
- DMP1: TFactS; PMID 12489180
- DSPP: ExTRI2, TFactS, NTNU Curated; PMID 12489180, 15353247
- DST: ExTRI2; PMID 26146544
- EDN1: ExTRI2; PMID 24117726
- EGFR: ExTRI2; PMID 20382892
- ENTPD1: ExTRI2; PMID 29426578
- EOMES: ExTRI2 (2 up, 1 down); PMID 24704361, 21600798, 35815787
- EPHB1: ExTRI2 (2 up, 0 down); PMID 32368295, 31234714
- EZR-AS1 (EZR antisense RNA 1): ExTRI2; PMID 31693738
- F3: ExTRI2; PMID 30910165
- FABP2 (fatty acid binding protein 2): ExTRI2, TFactS, GEREDB (3 up, 0 down); PMID 17290010
- FAS: ExTRI2; PMID 35445204
- FGF2: ExTRI2, NTNU Curated (3 up, 0 down); PMID 25374926
- FN1: ExTRI2, GEREDB, NTNU Curated (24 up, 3 down); PMID 15954899, 17481939, 19397700, 24755068, 16876110, 22174924, 31901549, 32179057 and 15 more
- FOXM1: ExTRI2; PMID 36591565
- FOXP3: ExTRI2, GEREDB (10 up, 0 down); PMID 20667820, 32057179, 32729205, 31074049, 30129110, 20680806, 20548029
- FSHB: ExTRI2, TFactS, GEREDB, NTNU Curated (20 up, 1 down); PMID 14764653, 18339718, 20371653, 14701940, 17082263, 15375186, 15707600, 12554780 and 4 more
- FST: ExTRI2, TFactS, NTNU Curated (2 up, 0 down); PMID 11181520, 18184649
- FURIN: NTNU Curated; PMID 11448947
- FUT7: ExTRI2; PMID 27543612
- GADD45B: ExTRI2, NTNU Curated (4 up, 0 down); PMID 14630914, 12933797
- GCNT1: ExTRI2; PMID 27543612
- GJA1: ExTRI2; PMID 26186970
- GLS: ExTRI2; PMID 32519817
- GPX1: ExTRI2 (3 up, 0 down); PMID 22307228
- GSC: ExTRI2, NTNU Curated (3 up, 0 down); PMID 9702197, 16055724
- HAS1: NTNU Curated; PMID 23123404
- HAS2: ExTRI2 (3 up, 0 down); PMID 30282636, 26992562
- HAVCR2: ExTRI2, NTNU Curated; PMID 23213314
- HEPHL1: ExTRI2; PMID 21593157
- HES1: ExTRI2, NTNU Curated (2 up, 0 down); PMID 17981798
- HHEX: ExTRI2; PMID 10535967
- HPSE: ExTRI2 (3 up, 0 down); PMID 35946507
- HSPB2: ExTRI2 (2 up, 0 down); PMID 35619094, 22870103
- ID1: ExTRI2; PMID 28943409
- ID4: ExTRI2; PMID 29348884
- IGF1: ExTRI2; PMID 32067272
- IGFBP7: ExTRI2; PMID 18711401
- IGHMBP2: ExTRI2; PMID 38092988
- IGKV3D-25: ExTRI2; PMID 19827952
- IGKV4-1: ExTRI2; PMID 28855208
- IL11: ExTRI2; PMID 35906886
- IL13RA2: ExTRI2; PMID 30805303
- IL25: ExTRI2 (2 up, 0 down); PMID 20339149, 23093652
- IL6: ExTRI2, GEREDB, NTNU Curated (9 up, 1 down); PMID 12853969, 14500551, 20607798, 32696743, 37559090
- IL6R: ExTRI2, NTNU Curated (2 up, 0 down); PMID 20656683, 28615031
- IL9: ExTRI2, CytReg, NTNU Curated (8 up, 0 down); PMID 23913959, 24108699
- ILK: ExTRI2 (3 up, 0 down); PMID 27182643, 27177845
- INHA: NTNU Curated; PMID 16720723
- INS (insulin): ExTRI2, GEREDB, NTNU Curated (2 up, 0 down); PMID 18951876
- IRX1 (iroquois homeobox 1): ExTRI2; PMID 19934318
- ITGA11: TFactS; PMID 19913614
- ITGA2: ExTRI2 (2 up, 0 down); PMID 27421099
- ITGAE (integrin subunit alpha E): ExTRI2; PMID 29203869
- JAG1: ExTRI2 (2 up, 0 down); PMID 20169621, 25107382
- JPX: ExTRI2; PMID 37106379
- JUNB: ExTRI2 (2 up, 0 down); PMID 28943409, 24627487
- KCNA5: ExTRI2; PMID 25451261
- KDM6B: ExTRI2; PMID 31334687
- KDM7A (lysine demethylase 7A): ExTRI2; PMID 34249916
- KLF10: ExTRI2; PMID 15927846
- KLF8: ExTRI2 (4 up, 0 down); PMID 35293014
- KRT14 (keratin 14): ExTRI2, NTNU Curated (3 up, 0 down); PMID 22964108, 25023446, 22699208, 27421099
- LEFTY2: ExTRI2; PMID 23899608
- LIF (LIF interleukin 6 family cytokine): ExTRI2; PMID 23891907
- MAEL: ExTRI2; PMID 30082413
- MAPK14 (mitogen-activated protein kinase 14): ExTRI2 (2 up, 0 down); PMID 16645187
- MCAM: ExTRI2 (2 up, 0 down); PMID 34662464
- MEOX1: ExTRI2; PMID 32241049
- MET: ExTRI2, TFactS (3 up, 1 down); PMID 15339794, 20473907, 32195017, 20852387
- MFN2: ExTRI2; PMID 27184078
- MIR148A: ExTRI2; PMID 33085241
- MIR300: ExTRI2; PMID 37273781
- MIR4256: ExTRI2; PMID 37415735
- MIR433: NTNU Curated; PMID 23868013
- MMP13 (matrix metallopeptidase 13): ExTRI2, NTNU Curated (4 up, 0 down); PMID 14982932, 35213812, 12270924, 29257223, 25105252
- MMP14: ExTRI2; PMID 17187779
- MMP2: ExTRI2, NTNU Curated (14 up, 0 down); PMID 11262418, 26146544, 31729763, 17187779, 16146757, 28903341, 33370718, 28432277 and 5 more
- MMP3: ExTRI2; PMID 23934190, 17124250
- MMP9: ExTRI2 (8 up, 0 down); PMID 24338442, 28432277, 31114250, 22433854, 31831717, 28435089, 37079240, 16301820
- MSTN: ExTRI2, GEREDB, NTNU Curated (5 up, 1 down); PMID 16885393, 30072727, 19357233
- MUC5AC: ExTRI2; PMID 14570593
- MYF5: NTNU Curated; PMID 21159776
- MYH11: ExTRI2; PMID 15306544
- MYOG: ExTRI2 (3 up, 0 down); PMID 33462116
- NANOG: ExTRI2 (2 up, 0 down); PMID 23649632, 24929238, 22085933
- NFATC1: ExTRI2; PMID 26236992, 29737562
- NKX2-1 (NK2 homeobox 1): ExTRI2, TRRUST, NTNU Curated (3 up, 0 down); PMID 23259454
- NODAL: ExTRI2, NTNU Curated; PMID 15459100, 24370825, 10862745
- NOS3: ExTRI2, NTNU Curated (13 up, 0 down); PMID 17058229, 12411395, 24771066, 17427197
- NOX4: ExTRI2 (3 up, 2 down); PMID 24259511, 20724704, 25891879, 25428269
- NRP2: ExTRI2; PMID 36306654
- NT5E: ExTRI2; PMID 35222389
- NUCB2: ExTRI2; PMID 37169340
- PARD3: ExTRI2; PMID 10620018
- PAWR: ExTRI2; PMID 24503536
- PDGFB: ExTRI2, NTNU Curated (2 up, 0 down); PMID 10828062
- PDPN (podoplanin): ExTRI2; PMID 22840788
- PGLS: ExTRI2; PMID 35149670
- PIN1: GOA; PMID 24964035
- PLAT: ExTRI2 (2 up, 0 down); PMID 12147618, 35013379
- PLOD2: ExTRI2; PMID 30777851
- PMEPA1: ExTRI2; PMID 35302162, 24627487
- POSTN: ExTRI2 (2 up, 0 down); PMID 32179057, 20489157
- POU5F1: ExTRI2, NTNU Curated (3 up, 0 down); PMID 23649632, 22085933, 21731500, 23725749
- PROM1: ExTRI2; PMID 23725749
- PSMD9: GEREDB; PMID 19782349
- PTGS2: ExTRI2; PMID 28779848
- PTHLH: ExTRI2; PMID 11964407
- PTK2: GEREDB; PMID 18583311
- PTPRZ1: ExTRI2; PMID 21895657
- RB1: ExTRI2 (2 up, 0 down); PMID 25023446
- RGCC: ExTRI2, NTNU Curated (3 up, 0 down); PMID 21613609
- RHOA: ExTRI2, NTNU Curated (5 up, 1 down); PMID 18631173, 31085202, 16645187, 29035375
- RHOB: ExTRI2, GEREDB, NTNU Curated (2 up, 0 down); PMID 18631173
- RPN2: ExTRI2; PMID 33613755
- RTN4R: ExTRI2; PMID 31963761
- S100A4: ExTRI2; PMID 29209813
- S1PR1: ExTRI2 (2 up, 0 down); PMID 22498737
- SEPTIN14P20: ExTRI2; PMID 32709857
- SERPINB5: TFactS, NTNU Curated (2 up, 0 down); PMID 17204482
- SERPINE1: ExTRI2, TFactS, NTNU Curated (24 up, 2 down); PMID 15198928, 19132220, 23063463, 11879191, 35418692, 29552126, 33952801, 29279415 and 17 more
- SERPINE2: ExTRI2 (5 up, 0 down); PMID 23814118, 12231371
- SKIL: ExTRI2; PMID 16314499
- SLC5A8: ExTRI2; PMID 20732443
- SMAD4: ExTRI2, GEREDB, NTNU Curated (5 up, 1 down); PMID 11376804, 9812998, 11456453, 16052471, 31665064, 9501027, 15817471
- SMAD6: ExTRI2; PMID 10363999
- SMAD7: ExTRI2, TFactS, NTNU Curated (9 up, 3 down); PMID 10559222, 10753944, 10843994, 15183844, 10887185, 25483191, 10363999, 19515744 and 7 more
- SMARCD3: NTNU Curated; PMID 23110084
- SNAI1 (snail family transcriptional repressor 1): ExTRI2, GEREDB, NTNU Curated (13 up, 4 down); PMID 19389392, 18618014, 24861866, 30287155, 29312546, 34939898, 33811821, 23937725 and 6 more
- SNAI2: ExTRI2, GEREDB; PMID 19389392, 33811821
- SND1: ExTRI2; PMID 25596283
- SOX17: ExTRI2; PMID 25908864
- SPP1: TFactS; PMID 11042172
- SPRY2: ExTRI2; PMID 27415760
- SREBF1: ExTRI2 (2 up, 0 down); PMID 33499275
- ST3GAL5: ExTRI2; PMID 31085202
- ST3GAL6: ExTRI2; PMID 27543612
- TAGLN: ExTRI2, TFactS, NTNU Curated (4 up, 0 down); PMID 19344627, 14654367, 22362485
- TGFB1 (transforming growth factor beta 1): ExTRI2, TFactS, CytReg, NTNU Curated (13 up, 1 down); PMID 27974707, 11456453, 20595680, 33831616, 29558695, 35048477, 19515744, 19201832 and 9 more
- TGFB2: ExTRI2 (2 up, 0 down); PMID 12411310, 31148586
- TGFB3: ExTRI2; PMID 31148586
- TGFBR1: ExTRI2, NTNU Curated (3 up, 0 down); PMID 20375011, 35122536, 21948232, 12019154
- TGFBR2: ExTRI2 (2 up, 0 down); PMID 30784922, 12019154
- THBS1: ExTRI2, GEREDB (3 up, 0 down); PMID 15253713, 26146544, 28903341, 15716330, 25107382
- THBS2: GEREDB; PMID 15905080
- TIMP2 (TIMP metallopeptidase inhibitor 2): ExTRI2; PMID 14761603
- TIMP3 (TIMP metallopeptidase inhibitor 3): ExTRI2, TFactS, GEREDB (4 up, 0 down); PMID 18471442, 15203191
- TNF: ExTRI2 (5 up, 1 down); PMID 27421098, 33831616, 37037116
- TNFRSF11B: ExTRI2, TFactS (2 up, 0 down); PMID 11451955, 18975335
- TNFSF11: ExTRI2 (3 up, 0 down); PMID 27421098
- TP53: ExTRI2 (4 up, 0 down); PMID 27626309, 24086574, 32209729, 15599395
- TWIST1: ExTRI2 (3 up, 0 down); PMID 30287155, 31387171, 31869348
- UCHL1: ExTRI2; PMID 27840994
- VCAN: ExTRI2 (2 up, 0 down); PMID 32179057, 20489157
- VEGFA (vascular endothelial growth factor A): ExTRI2, TFactS, GEREDB, NTNU Curated (11 up, 3 down); PMID 11486006, 15188178, 18952601, 23359392, 19506300, 22211842, 15629128, 32980316 and 6 more
- VEGFC: ExTRI2; PMID 37539033
- VIM: ExTRI2 (6 up, 2 down); PMID 23492772, 31114250, 26071641, 30090492, 30106153, 25571766, 29774119, 37079240 and 1 more
- WASF3: ExTRI2; PMID 24197660
- XYLT1 (xylosyltransferase 1): ExTRI2; PMID 21895657, 30423352
- YAP1: ExTRI2; PMID 30771899
- YBX1: ExTRI2 (2 up, 0 down); PMID 28153731
- ZEB1: ExTRI2 (2 up, 0 down); PMID 31387171, 31869348
- ZEB2: ExTRI2 (2 up, 0 down); PMID 31387171, 29472550

Repressed targets (93):
- CTNNB1 (catenin beta 1): ExTRI2 (2 up, 1 down); PMID 18595660, 27089389
- WWP1 (WW domain containing E3 ubiquitin protein ligase 1): ExTRI2; PMID 28495464
- IL17A (interleukin 17A): ExTRI2; PMID 35006414, 26194464, 29930104
- XIAP (X-linked inhibitor of apoptosis): ExTRI2, GEREDB (1 up, 3 down); PMID 16603637, 16709598, 26802603
- ADIPOQ (adiponectin, C1Q and collagen domain containing): ExTRI2; PMID 26341460
- CASP1 (caspase 1): ExTRI2 (0 up, 2 down); PMID 37559090
- MUC4 (mucin 4, cell surface associated): ExTRI2, GEREDB (1 up, 2 down); PMID 12668667, 15184872
- NPNT (nephronectin): ExTRI2; PMID 22842459
- TERT (telomerase reverse transcriptase): ExTRI2; PMID 34588995
- PYCARD (PYD and CARD domain containing): ExTRI2 (0 up, 2 down); PMID 37559090
- MYH10 (myosin heavy chain 10): ExTRI2; PMID 36075234
- IFNG (interferon gamma): ExTRI2, CytReg, NTNU Curated (1 up, 2 down); PMID 16713975
- RORC (RAR related orphan receptor C): ExTRI2; PMID 26194464
- CFTR (CF transmembrane conductance regulator): ExTRI2; PMID 34707004
- CCND1 (cyclin D1): ExTRI2, GEREDB, NTNU Curated (1 up, 1 down); PMID 18024957, 23494890
- EZH2 (enhancer of zeste 2 polycomb repressive complex 2 subunit): ExTRI2 (1 up, 1 down); PMID 27965357, 30106235
- MMP1 (matrix metallopeptidase 1): NTNU Curated; PMID 11502752
- SMAD3 (SMAD family member 3): ExTRI2 (2 up, 3 down); PMID 25852569, 9501027, 18506886, 16093355, 16607645, 31148586
- MYC (MYC proto-oncogene, bHLH transcription factor): ExTRI2, NTNU Curated (1 up, 1 down); PMID 25238097, 28778566
- BGLAP (bone gamma-carboxyglutamate protein): ExTRI2, GEREDB (0 up, 3 down); PMID 9812998
- IL18 (interleukin 18): ExTRI2; PMID 37559090
- IHH (Indian hedgehog signaling molecule): ExTRI2; PMID 27741240
- TERC (telomerase RNA component): ExTRI2; PMID 34588995
- SLC7A11 (solute carrier family 7 member 11): ExTRI2; PMID 34326372, 32471991
- ETS2 (ETS proto-oncogene 2, transcription factor): ExTRI2; PMID 21437904
- PLA2G4A (phospholipase A2 group IVA): ExTRI2; PMID 9275050
- FXYD3 (FXYD domain containing ion transport regulator 3): ExTRI2, NTNU Curated (0 up, 2 down); PMID 21372379
- ESR1 (estrogen receptor 1): ExTRI2 (1 up, 1 down); PMID 25482028, 17951260
- FOXO1 (forkhead box O1): ExTRI2; PMID 34419603
- ERVW-1 (endogenous retrovirus group W member 1, envelope): ExTRI2; PMID 26653761
- IL1B (interleukin 1 beta): ExTRI2, GEREDB (1 up, 5 down); PMID 16371439, 35299960, 37559090
- HMOX1 (heme oxygenase 1): ExTRI2 (0 up, 3 down); PMID 21437904
- TIMP1 (TIMP metallopeptidase inhibitor 1): ExTRI2, GEREDB (3 up, 5 down); PMID 20595680, 21465486, 28903341, 25351340, 17418380, 35605401, 22812230
- HIF1A (hypoxia inducible factor 1 subunit alpha): ExTRI2; PMID 22812230
- CGB5 (chorionic gonadotropin subunit beta 5): ExTRI2; PMID 37480123
- MSR1 (macrophage scavenger receptor 1): ExTRI2; PMID 34237315
- SMURF2 (SMAD specific E3 ubiquitin protein ligase 2): ExTRI2; PMID 37795602
- ICAM1 (intercellular adhesion molecule 1): ExTRI2; PMID 14500551
- MIR26A1 (microRNA 26a-1): ExTRI2; PMID 29952219
- BCAN (brevican): ExTRI2; PMID 25446723
- STAR (steroidogenic acute regulatory protein): ExTRI2 (0 up, 3 down); PMID 26001835, 35183204
- NOS2 (nitric oxide synthase 2): ExTRI2 (1 up, 5 down); PMID 22331441, 30288358
- KRT16 (keratin 16): ExTRI2, GEREDB (0 up, 3 down); PMID 16354202, 22699208
- CXCL8 (C-X-C motif chemokine ligand 8): ExTRI2, CytReg (2 up, 2 down); PMID 20607798, 37559090
- TET1 (tet methylcytosine dioxygenase 1): ExTRI2 (0 up, 2 down); PMID 32210722
- OPA3 (outer mitochondrial membrane lipid metabolism regulator OPA3): ExTRI2; PMID 23658835
- TCF4 (transcription factor 4): ExTRI2 (2 up, 1 down); PMID 18595660
- CCL17 (C-C motif chemokine ligand 17): ExTRI2; PMID 12615364
- PITX2 (paired like homeodomain 2): ExTRI2, GEREDB; PMID 19509472, 10862745
- NLRP3 (NLR family pyrin domain containing 3): ExTRI2 (1 up, 3 down); PMID 37559090, 32209729, 31947892
- ABCG2 (ATP binding cassette subfamily G member 2 (JR blood group)): NTNU Curated; PMID 21132002
- CCND3 (cyclin D3): ExTRI2 (1 up, 1 down); PMID 22644778
- LEP (leptin): ExTRI2; PMID 22087763
- FOXC1 (forkhead box C1): GEREDB; PMID 19509472
- JUN (Jun proto-oncogene, AP-1 transcription factor subunit): ExTRI2 (1 up, 1 down); PMID 18467041, 25483191, 38092988
- TBX21 (T-box transcription factor 21): ExTRI2; PMID 16713975
- PPARG (peroxisome proliferator activated receptor gamma): ExTRI2, NTNU Curated; PMID 21836474, 21926264, 25882068, 27941310
- FAP (fibroblast activation protein alpha): ExTRI2 (2 up, 1 down); PMID 26319660, 31865646, 30451963
- CDH1 (cadherin 1): ExTRI2, NTNU Curated, Pavlidis2021 (4 up, 18 down); PMID 17452626, 26071641, 23585353, 31229504, 16253118, 31900457, 18379416, 28334716 and 9 more
- BCL2L1 (BCL2 like 1): ExTRI2; PMID 12076717
- ATP2A2 (ATPase sarcoplasmic/endoplasmic reticulum Ca2+ transporting 2): ExTRI2; PMID 22049534
- GCM1 (GCM transcription factor 1): ExTRI2; PMID 26653761
- DLX5 (distal-less homeobox 5): ExTRI2; PMID 20194748
- ARHGAP24 (Rho GTPase activating protein 24): ExTRI2; PMID 36549646
- BMP2 (bone morphogenetic protein 2): ExTRI2; PMID 36694425
- TTC3 (tetratricopeptide repeat domain 3): ExTRI2 (1 up, 1 down); PMID 30696809
- PDGFRB (platelet derived growth factor receptor beta): ExTRI2 (1 up, 1 down); PMID 28426709, 36075234
- SMAD1 (SMAD family member 1): ExTRI2 (1 up, 2 down); PMID 25261891, 19473993
- NCAN (neurocan): ExTRI2 (1 up, 1 down); PMID 21895657, 25446723
- CEBPA (CCAAT enhancer binding protein alpha): ExTRI2; PMID 26341460
- HGF (hepatocyte growth factor): ExTRI2, NTNU Curated (0 up, 8 down); PMID 20852387
- NR5A1 (nuclear receptor subfamily 5 group A member 1): ExTRI2; PMID 36857632
- PTX3 (pentraxin 3): ExTRI2 (0 up, 2 down); PMID 31185247
- GATA6 (GATA binding protein 6): ExTRI2; PMID 21127043
- MYOCD (myocardin): NTNU Curated; PMID 21402709
- DCTN6 (dynactin subunit 6): ExTRI2; PMID 25832460
- CDK14 (cyclin dependent kinase 14): ExTRI2; PMID 37670966
- RUNX2 (RUNX family transcription factor 2): ExTRI2, GEREDB, NTNU Curated (0 up, 6 down); PMID 15599395, 9812998, 24892945
- ATF3 (activating transcription factor 3): ExTRI2, GEREDB (1 up, 1 down); PMID 18467041
- NR5A2 (nuclear receptor subfamily 5 group A member 2): ExTRI2; PMID 36857632
- MIR145 (microRNA 145): ExTRI2; PMID 30784922
- CLDN6 (claudin 6): ExTRI2 (0 up, 2 down); PMID 28867761
- BCL2 (BCL2 apoptosis regulator): ExTRI2, TRRUST (0 up, 4 down); PMID 24739390, 22964108, 34632932
- SLTM (SAFB like transcription modulator): ExTRI2 (0 up, 2 down); PMID 35445204
- KHDRBS1 (KH RNA binding domain containing, signal transduction associated 1): ExTRI2; PMID 37790613
- CSN2 (casein beta): GEREDB, NTNU Curated; PMID 18024957
- PRL (prolactin): ExTRI2; PMID 22644778
- CLDN4 (claudin 4): ExTRI2; PMID 37186068
- PTPRK (protein tyrosine phosphatase receptor type K): ExTRI2 (1 up, 1 down); PMID 17720884
- IL2 (interleukin 2): ExTRI2, CytReg, NTNU Curated (2 up, 1 down); PMID 21862595
- SOX9 (SRY-box transcription factor 9): ExTRI2; PMID 24892945
- MIR1258 (microRNA 1258): ExTRI2; PMID 33613755
- CDX2 (caudal type homeobox 2): ExTRI2, NTNU Curated (0 up, 2 down); PMID 23649632

Targets with no sign in the literature, given a positive sign by the database's default rules (54):
- IL17F (interleukin 17F): ExTRI2; PMID 35006414
- HHIP (hedgehog interacting protein): ExTRI2; PMID 34326372
- CD80 (CD80 molecule): ExTRI2; PMID 30297336
- KIT (KIT proto-oncogene, receptor tyrosine kinase): ExTRI2; PMID 28715365, 27292026
- WNT3 (Wnt family member 3): ExTRI2; PMID 35302162
- GLI1 (GLI family zinc finger 1): ExTRI2, TRRUST; PMID 24739390, 31865646
- KISS1 (KiSS-1 metastasis suppressor): ExTRI2; PMID 28988968, 31173221
- ASPN (asporin): ExTRI2; PMID 34559207
- LINC00472 (long independently transcribed non-coding RNA 472): ExTRI2; PMID 34326372
- BIRC5 (baculoviral IAP repeat containing 5): GEREDB; PMID 18504435
- TNC (tenascin C): ExTRI2; PMID 33007434
- DAP (death associated protein): NTNU Curated; PMID 11740493
- TMEM119 (transmembrane protein 119): ExTRI2; PMID 29575117
- FMOD (fibromodulin): ExTRI2; PMID 27212030
- AGTR1 (angiotensin II receptor type 1): GEREDB; PMID 17601799
- PRKCE (protein kinase C epsilon): ExTRI2; PMID 30297336
- HOXD11 (homeobox D11): NTNU Curated; PMID 24016758
- DIAPH3 (diaphanous related formin 3): ExTRI2; PMID 32150356
- BSG (basigin (Ok blood group)): ExTRI2; PMID 26559755
- HSD17B1 (hydroxysteroid 17-beta dehydrogenase 1): ExTRI2; PMID 19136618
- SST (somatostatin): ExTRI2; PMID 31676717
- ELN (elastin): ExTRI2; PMID 24561579
- FBLN5 (fibulin 5): ExTRI2, NTNU Curated; PMID 16837650
- TERF1 (telomeric repeat binding factor 1): ExTRI2; PMID 29910124
- VASN (vasorin): ExTRI2; PMID 30297336
- MALAT1 (metastasis associated lung adenocarcinoma transcript 1): ExTRI2; PMID 34326372
- CXCR3 (C-X-C motif chemokine receptor 3): ExTRI2; PMID 32273499
- DUSP6 (dual specificity phosphatase 6): ExTRI2; PMID 34475393
- KITLG (KIT ligand): ExTRI2; PMID 28715365, 27292026
- OLFML3 (olfactomedin like 3): ExTRI2; PMID 30093905
- ACTG2 (actin gamma 2, smooth muscle): GEREDB; PMID 17105765, 18631173, 20628268, 18065393
- MIR203A (microRNA 203a): ExTRI2; PMID 29039564
- PIAS4 (protein inhibitor of activated STAT 4): GEREDB; PMID 15496439
- MLIP (muscular LMNA interacting protein): ExTRI2; PMID 15066998
- IL16 (interleukin 16): ExTRI2; PMID 19279017
- AP2B1 (adaptor related protein complex 2 subunit beta 1): ExTRI2; PMID 29030610
- LPL (lipoprotein lipase): ExTRI2; PMID 22705205
- LEMD3 (LEM domain containing 3): ExTRI2; PMID 20715792
- UGT1A1 (UDP glucuronosyltransferase family 1 member A1): ExTRI2; PMID 27236156
- IL10 (interleukin 10): ExTRI2; PMID 29930104
- CDC20 (cell division cycle 20): ExTRI2; PMID 10439037
- COL2A1 (collagen type II alpha 1 chain): GEREDB; PMID 15240008
- DSG4 (desmoglein 4): NTNU Curated; PMID 18692037
- CYP3A7 (cytochrome P450 family 3 subfamily A member 7): ExTRI2; PMID 27236156
- ID2 (inhibitor of DNA binding 2): ExTRI2; PMID 35019511
- CYGB (cytoglobin): ExTRI2; PMID 32330605
- MRC1 (mannose receptor C-type 1): ExTRI2; PMID 32296307
- WNT1 (Wnt family member 1): ExTRI2; PMID 35048477
- CASP7 (caspase 7): ExTRI2; PMID 31665064
- TAPBP (TAP binding protein): ExTRI2; PMID 21079647
- CDKN1C (cyclin dependent kinase inhibitor 1C): ExTRI2; PMID 11152674
- PPARGC1A (PPARG coactivator 1 alpha): ExTRI2; PMID 25882068
- SPTBN1 (spectrin beta, non-erythrocytic 1): ExTRI2; PMID 15566516
- FOXH1 (forkhead box H1): ExTRI2; PMID 9702197
